# JADE1 (jade family PHD finger 1)

Organism: Homo sapiens
Source: PhosphoSitePlus regulatory sites

Modified sites with a known effect (2):
- S18 phosphorylation: EDSDDNGsLSTTWSQ | domain EPL1 | function: protein stabilization; activity, inhibited | process: cell differentiation, induced; transcription, induced; signaling pathway regulation | note: impairs the ability of Jade-1S to inhibit Wnt reporter activity; Decrease the ability of Jade-1 to inhibit ?-catenin signaling | PMID 25100726
- S20 phosphorylation: SDDNGSLsTTWSQNS | domain EPL1 | function: protein stabilization; activity, inhibited | process: cell differentiation, induced; transcription, induced; signaling pathway regulation | note: impairs the ability of Jade-1S to inhibit Wnt reporter activity; Decrease the ability of Jade-1 to inhibit ?-catenin signaling | PMID 25100726

Protein type: Tumor suppressor
UniProt: Q6IE81
